MSn fragmentation scheme defining the major fragmentation Pathways I and II, of Francisella lipid A species and isobaric lipid A species featuring heterogeneous acyl chain distribution
Characterization of Lipid A Acylation Patterns in Francisella tularensis, F. novicida and F. philomiragia using Multiple-Stage Mass Spectrometry (MSn) on a vMALDI Linear Ion Trap. Birgit Schilling, et al. Anal Chem. ;79(3):1034-1042. PMC2556175, Figure 3

MSn fragmentation scheme defining the major fragmentation Pathways I and II, of Francisella lipid A species and isobaric lipid A species featuring heterogeneous acyl chain distribution. Francisella major tetraacyl lipid A at m/z 1665 consists of one isoform only (blue). Further minor isobaric lipid A species featuring acyl chain distribution on the disaccharide backbone are indicated in red for m/z 1693 (heterogeneous isoforms A-D) and in green for m/z 1637 (heterogeneous isoforms E-G). Major MSn lipid A fragmentation pathways are attributed to which O-linked acyl group is cleaved first, i.e., either loosing the O-linked acyl group on the 3-position (pathway I, “3-cleavage”) or the O-linked secondary acyl chain attached the primary N-linked acyl group on the 2′-position (pathway II, “2′-O-cleavage”). Fragment ions are annotated with one or more asterisks or cross-hatch to denote the MS cycle and the fragmentation pathway it was derived from.

Candidate Homo sapiens genes, from OCR of the figure and alias matching: IFITM2, ADCY8, ADCY7, ADCY5, ADCY1, ADCY4, ADCY6, ADCY9, ADCY3, ADCY10, NR4A3, ADCY2
